Organism: Streptococcaceae
Source: RegPrecise 3
Regulator type: Transcription factor
Genomes: Lactococcus lactis subsp. cremoris SK11 (8 genes); Lactococcus lactis subsp. lactis Il1403 (8 genes)
Most common sites: AAACTGATATATCACTTT, AAAGTGATATATCAGTTT

Regulated gene orthologs, most conserved first:
- uxuB (D-mannonate oxidoreductase (EC 1.1.1.57)): 2 of 2 genomes (LACR_1746, L0241)
- uxuA (Mannonate dehydratase (EC 4.2.1.8)): 2 of 2 genomes (LACR_1745, L0020)
- uxuT (Predicted oligogalacturonide transporter): 2 of 2 genomes (LACR_1744, L0023)
- yqhA (Predicted aldose epimerase): 2 of 2 genomes (LACR_1743, L74167)
- kdgK (2-dehydro-3-deoxygluconate kinase (EC 2.7.1.45)): 2 of 2 genomes (LACR_1741, L0021)
- kdgA (2-dehydro-3-deoxyphosphogluconate aldolase (EC 4.1.2.14)): 2 of 2 genomes (LACR_1740, L0022)
- uxuR (Glucuronate utilization transcriptional regulator UxuR, GntR family): 2 of 2 genomes (LACR_1747, L0240)
- uxaC (Uronate isomerase (EC 5.3.1.12)): 1 of 2 genomes (L0019)

Regulog: UxuR - Streptococcaceae
Biological process: Glucuronate utilization
Effector: Glucuronate
Regulator family: GntR/Others
